Beta-ketothiolase deficiency

Organism: Homo sapiens
Source: Reactome R-HSA-9915355

Parent pathway: Diseases of branched-chain amino acid catabolism

ACAT1 is a mitochondrial enzyme that plays a role in metabolism of ketone bodies and isoleucine catabolism (Fukao et al, 1991; Haapalainen et al, 2007; reviewed in Fukao et al, 2019). As part of isoleucine catabolism in the mitochondria, ACAT1 catalyzes the thiolytic degradation of alpha-methylacetoacetyl-CoA to propionyl-CoA and acetyl-CoA (Fukao et al, 1991; Happalainen et al, 2007). Mutations in ACAT1 that affect protein stability and enzymatic activity are associated with beta-ketothiolase deficiency, also known as alpha-methylacetoacetic aciduria, an inborn error of metabolism that is identified by the presence of isoleucine intermediate metabolites in bodily fluids (Daum et al, 1973; Schutgens et al, 1982; Fukao et al, 1991; Fukao et al, 1992; Wakazono et al, 1995; Fukao et al, 1998; Sakurai et al, 2007; reviewed in Korman, 2006; Fukao et al, 2019). Neonatal onset is rare and most affected individuals present between 6 and 18 months with metabolic acidosis, lethargy, vomiting and sometimes coma (reviewed in Korman, 2006). As with other disorders of branched-chain metabolism, there is not a direct correlation between genotype and severity of phenotypic presentation (reviewed in Korman, 2006).
PMID: 4690360, 16950638, 1715688, 7173255, 17371050, 7728148, 9744475, 17236799, 30393371, 1346617

Steps:

(1) ACAT1 mutants don't synthesize propionyl-CoA or acetyl-CoA
Mutations in ACAT1 have been identified in cases of beta-ketothiolase deficiency, an inborn error of metabolism related to the isoleucine breakdown pathway and ketone body metabolism (reviewed in Korman et al, 2006; Fukao et al, 2019). Although there is no clear relationship between clinical manifestations of the disorder and the genotype, the following mutations have been identified in patients showing a range of clinical symptoms, have been demonstrated to have severely to completely reduced enzymatic activity in vitro and are annotated as "pathogenic" or "likely pathogenic" by ClinVar.
N93S: Fukao et al, 1998
N158D: Wakazono et al, 1995
G183R: Fukao et al, 1992
A301P: Wakazono et al, 1995
A333P: Fukao et al, 1998
Failed reaction: it does not take place, and no products form. Normal inputs: CoA + 2MACA-CoA
Compartment: mitochondrial matrix
Defective catalyst: ACAT1 mutant tetramer, lacking its normal acetyl-CoA C-acetyltransferase activity (active unit: ACAT1 mutants) (EC 2.3.1.9)
Where:
  CoA = coenzyme A(4-)
  2MACA-CoA = 2-methylacetoacetyl-CoA(4-)
  ACAT1 mutant tetramer = complex of 4 ACAT1 mutants
  ACAT1 mutants = any of N93S ACAT1(35-427), N158D ACAT1(35-427), G183R ACAT1(35-427), A301P ACAT1(35-427), A333P ACAT1(35-427)
PMID: 16950638, 9744475, 7728148, 30393371, 1346617

Members (1): ACAT1